Ortholog: mRNA N6-methyladenine demethylase
KEGG ortholog K19469
Symbol: FTO
EC: 1.14.11.53

## Diseases
Growth retardation, developmental delay, coarse facies, and early death (H00926)
Genetic obesity (H02106)

## Functional classification
KEGG Orthology (KO) > Brite Hierarchies > Protein families: genetic information processing > Messenger RNA biogenesis
Enzymes > 1. Oxidoreductases > 1.14  Acting on paired donors, with incorporation or reduction of molecular oxygen > 1.14.11  With 2-oxoglutarate as one donor, and incorporation of one atom of oxygen into each donor > 1.14.11.53  mRNA N6-methyladenine demethylase
Messenger RNA biogenesis > Eukaryotic type > mRNA processing factors > 3' end processing > Negative regulators of mRNA 3' end processing

## Genes in model organisms
Homo sapiens (human): FTO
Mus musculus (house mouse): Fto
Rattus norvegicus (rat): Fto
Danio rerio (zebrafish): fto

## Cross-references
GO: 0043734 1990931

## References
Jia G et al. Oxidative demethylation of 3-methylthymine and 3-methyluracil in single-stranded DNA and RNA by mouse and human FTO. FEBS Lett 582:3313-9 (2008) doi:10.1016/j.febslet.2008.08.019
Jia G et al. N6-methyladenosine in nuclear RNA is a major substrate of the obesity-associated FTO. Nat Chem Biol 7:885-7 (2011) doi:10.1038/nchembio.687
